1-(2-methoxyphenyl)-4-(4-(2-phthalimido)butyl)piperazine
Columbidae, Comparative Toxicogenomics Database, MeSH C058895

Interactions in context:
- 1-(2-methoxyphenyl)-4-(4-(2-phthalimido)butyl)piperazine binds to and results in decreased activity of HTR1A protein (PMID 9163561)
